# Acetyl phosphate
KEGG compound C00227

[Properties]
* Formula: C2H5O5P
* Exact mass: 139.9875
* Mol weight: 140.03

[Reactions]
* Pyruvate + Orthophosphate + Oxygen <=> Acetyl phosphate + Hydrogen peroxide + CO2 (R00207, EC 1.2.3.3)
* Acetyl-CoA + Orthophosphate <=> CoA + Acetyl phosphate (R00230, EC 2.3.1.8)
* ATP + Acetate <=> ADP + Acetyl phosphate (R00315, EC 2.7.2.1, 2.7.2.15)
* Acetyl phosphate + H2O <=> Acetate + Orthophosphate (R00317, EC 3.6.1.7)
* Diphosphate + Acetate <=> Orthophosphate + Acetyl phosphate (R00320, EC 2.7.2.12)
* D-Fructose 6-phosphate + Orthophosphate <=> Acetyl phosphate + D-Erythrose 4-phosphate + H2O (R00761, EC 4.1.2.22)
* Acetyl phosphate + L-Lysine <=> Orthophosphate + N6-Acetyl-L-lysine (R01620, EC 2.3.1.32)
* D-Xylulose 5-phosphate + Orthophosphate <=> Acetyl phosphate + D-Glyceraldehyde 3-phosphate + H2O (R01621, EC 4.1.2.9)
* Sulfoacetaldehyde + Orthophosphate <=> Acetyl phosphate + Sulfite (R05651, EC 2.3.3.15)
* Acetyl phosphate + Ammonia + Thioredoxin disulfide + H2O <=> Glycine + Orthophosphate + Thioredoxin (R07226, EC 1.21.4.2)
* Acetyl phosphate + Methylamine + Thioredoxin disulfide + H2O <=> Sarcosine + Orthophosphate + Thioredoxin (R07227, EC 1.21.4.3)
* Acetyl phosphate + Trimethylamine + Thioredoxin disulfide + H2O <=> Betaine + Orthophosphate + Thioredoxin (R07228, EC 1.21.4.4)

[Pathways]
* Taurine and hypotaurine metabolism (map00430)
* Pyruvate metabolism (map00620)
* Methane metabolism (map00680)
* Carbon fixation pathways in prokaryotes (map00720)
* Metabolic pathways (map01100)
* Microbial metabolism in diverse environments (map01120)
* Carbon metabolism (map01200)

[Modules]
* Methanogenesis, acetate => methane (M00357)
* Phosphate acetyltransferase-acetate kinase pathway, acetyl-CoA => acetate (M00579)

[Cross-references]
* PubChem: 3527
* ChEBI: 15350
* KNApSAcK: C00019559
* PDB-CCD: UVW[PDBj]
* J-GLOBAL: J37.490C
